MNXR166748: reaction in the MetaNetX namespace

Reaction: diphosphate (MNXM11) + isopimara-8(14),15-diene (MNXM736448) = 9alpha-copalyl diphosphate (MNXM719)
Mass and charge balanced.
Compounds:
- diphosphate (MNXM11; chebi:33019), HO7P2, charge -3, SMILES [H]OP(=O)([O-])OP(=O)([O-])[O-]
- isopimara-8(14),15-diene (MNXM736448; chebi:63708), C20H32, charge 0, SMILES C=C[C@]1(C)C=C2CC[C@H]3C(C)(C)CCC[C@]3(C)[C@H]2CC1
- 9alpha-copalyl diphosphate (MNXM719; chebi:58622), C20H33O7P2, charge -3, SMILES C=C1CC[C@H]2C(C)(C)CCC[C@]2(C)[C@@H]1CC/C(C)=C/COP(=O)([O-])OP(=O)([O-])[O-]

The same reaction in each source database:
- Rhea 32007: 9alpha-copalyl diphosphate = isopimara-8(14),15-diene + diphosphate
